Reaction catalysed:
- trimethylsulfonium + (6S)-5,6,7,8-tetrahydrofolate = dimethyl sulfide + (6S)-5-methyl-5,6,7,8-tetrahydrofolate + H(+)
Rhea reactions: trimethylsulfonium + (6S)-5,6,7,8-tetrahydrofolate = dimethyl sulfide + (6S)-5-methyl-5,6,7,8-tetrahydrofolate + H(+) (RHEA:13693)

This is EC 2.1.1.19, trimethylsulfonium--tetrahydrofolate N-methyltransferase.
Class: Transferases (EC 2.-.-.-) > Transferring one-carbon groups (EC 2.1.-.-) > Methyltransferases (EC 2.1.1.-)
